# ASPH
Organism: Homo sapiens
Identifier: Q12797
Protein name: Aspartyl/asparaginyl beta-hydroxylase

Regulation collected from pathway and interaction resources:
1. CREB1 (Cyclic AMP-responsive element-binding protein 1) activates ASPH [SPIKE; PMID 20864035]
2. AR (Androgen receptor) regulates transcription of ASPH [HTRIdb; PMID 20610535]
3. FOXP3 (Forkhead box protein P3) regulates transcription of ASPH [HTRIdb; PMID 20554955]
4. MEF2A (Myocyte-specific enhancer factor 2A) induces transcription of ASPH [ExTRI, NTNU.Curated; PMID 17341613]
5. NOTCH3 (Neurogenic locus notch homolog protein 3) regulates transcription of ASPH [TRRUST; PMID 21504125]
6. SP1 (Transcription factor Sp1) induces transcription of ASPH [HTRI, HTRIdb, DoRothEA confidence D; PMID 17681019]
7. SP3 (Transcription factor Sp3) induces transcription of ASPH [ARACNe-GTEx, HTRI, HTRIdb, DoRothEA confidence D; PMID 17681019]
8. USF1 (Upstream stimulatory factor 1) induces transcription of ASPH [ExTRI, NTNU.Curated, TRRUST, DoRothEA confidence D; PMID 19087304]
9. USF2 (Upstream stimulatory factor 2) induces transcription of ASPH [TRRUST, DoRothEA confidence D; PMID 19087304]
10. hsa-miR-1-3p targets the mRNA of ASPH [miRTarBase; PMID 23723006]
11. Binding partners, no direction known: GET3 [HuRI, InnateDB; PMID 25416956]

Intercellular roles and location: intracellular, transmembrane, transmembrane predicted